Organism: Dengue virus 4 Philippines/H241/1956
EC: 3.4.21.91, 3.6.1.15, 3.6.4.13, 2.1.1.56, 2.1.1.57, 2.7.7.48
Specific function: Plays a role in virus budding by binding to the cell membrane and gathering the viral RNA into a nucleocapsid that forms the core of a mature virus particle. During virus entry, may induce genome penetration into the host cytoplasm after hemifusion induced by the surface proteins. Can migrate to the cell nucleus where it modulates host functions. Overcomes the anti-viral effects of host EXOC1 by sequestering and degrading the latter through the proteasome degradation pathway.Inhibits RNA silencing by interfering with host Dicer.Prevents premature fusion activity of envelope proteins in trans-Golgi by binding to envelope protein E at pH6.0. After virion release in extracellular space, gets dissociated from E dimers.Acts as a chaperone for envelope protein E during intracellular virion assembly by masking and inactivating envelope protein E fusion peptide. prM is the only viral peptide matured by host furin in the trans-Golgi network probably to avoid catastrophic activation of the viral fusion activity in acidic Golgi compartment prior to virion release. prM-E cleavage is inefficient, and many virions are only partially matured. These uncleaved prM would play a role in immune evasion.May play a role in virus budding. Exerts cytotoxic effects by activating a mitochondrial apoptotic pathway through M ectodomain. May display a viroporin activity.Binds to host cell surface receptor and mediates fusion between viral and cellular membranes. Envelope protein is synthesized in the endoplasmic reticulum in the form of heterodimer with protein prM. They play a role in virion budding in the ER, and the newly formed immature particle is covered with 60 spikes composed of heterodimer between precursor prM and envelope protein E. The virion is transported to the Golgi apparatus where the low pH causes dissociation of PrM-E heterodimers and formation of E homodimers. prM-E cleavage is inefficient, and many virions are only partially matured. These uncleaved prM would play a role in immune evasion.Involved in immune evasion, pathogenesis and viral replication. Once cleaved off the polyprotein, is targeted to three destinations: the viral replication cycle, the plasma membrane and the extracellular compartment. Essential for viral replication. Required for formation of the replication complex and recruitment of other non-structural proteins to the ER-derived membrane structures. Excreted as a hexameric lipoparticle that plays a role against host immune response. Antagonizing the complement function. Binds to the host macrophages and dendritic cells. Inhibits signal transduction originating from Toll-like receptor 3 (TLR3).Disrupts the host endothelial glycocalyx layer of host pulmonary microvascular endothelial cells, inducing degradation of sialic acid and shedding of heparan sulfate proteoglycans. NS1 induces expression of sialidases, heparanase, and activates cathepsin L, which activates heparanase via enzymatic cleavage. These effects are probably linked to the endothelial hyperpermeability observed in severe dengue disease.Component of the viral RNA replication complex that functions in virion assembly and antagonizes the host immune response.Required cofactor for the serine protease function of NS3. May have membrane-destabilizing activity and form viroporins (By similarity).Displays three enzymatic activities: serine protease, NTPase and RNA helicase. NS3 serine protease, in association with NS2B, performs its autocleavage and cleaves the polyprotein at dibasic sites in the cytoplasm: C-prM, NS2A-NS2B, NS2B-NS3, NS3-NS4A, NS4A-2K and NS4B-NS5. NS3 RNA helicase binds RNA and unwinds dsRNA in the 3' to 5' direction.Regulates the ATPase activity of the NS3 helicase activity. NS4A allows NS3 helicase to conserve energy during unwinding. Plays a role in the inhibition of the host innate immune response. Interacts with host MAVS and thereby prevents the interaction between DDX58 and MAVS. In turn, IFN-beta production is impaired. Interacts with host AUP1 which mediates induction of lipophagy in host cells and facilitates production of virus progeny particles (By similarity).Functions as a signal peptide for NS4B and is required for the interferon antagonism activity of the latter.Induces the formation of ER-derived membrane vesicles where the viral replication takes place. Inhibits interferon (IFN)-induced host STAT1 phosphorylation and nuclear translocation, thereby preventing the establishment of cellular antiviral state by blocking the IFN-alpha/beta pathway.Replicates the viral (+) and (-) RNA genome, and performs the capping of genomes in the cytoplasm. NS5 methylates viral RNA cap at guanine N-7 and ribose 2'-O positions. Besides its role in RNA genome replication, also prevents the establishment of cellular antiviral state by blocking the interferon-alpha/beta (IFN-alpha/beta) signaling pathway. Inhibits host TYK2 and STAT2 phosphorylation, thereby preventing activation of JAK-STAT signaling pathway (By similarity). May reduce immune responses by preventing the recruitment of the host PAF1 complex to interferon-responsive genes (By similarity).
Domains: FtsJ (PF01728), Flavi_DEAD (PF07652), Flavi_capsid (PF01003), Flavi_glycop_C (PF02832), Flavi_glycoprot (PF00869), Flavi_M (PF01004), Flavi_NS1 (PF00948), Flavi_NS2A (PF01005), Flavi_NS2B (PF01002), Flavi_NS4A (PF01350), Flavi_NS4B (PF01349), Flavi_NS5 (PF00972), Flavi_propep (PF01570), Peptidase_S7 (PF00949)

Gene Ontology:
Biological process: viral RNA genome replication; suppression by virus of host type I interferon-mediated signaling pathway; fusion of virus membrane with host endosome membrane; clathrin-dependent endocytosis of virus by host cell; induction by virus of host autophagy; pore formation by virus in membrane of host cell; protein oligomerization; suppression by virus of host MAVS activity; suppression by virus of host STAT2 activity; suppression by virus of host TYK2 activity; virion attachment to host cell
Cellular component: integral to membrane of host cell; host cell perinuclear region of cytoplasm; host cell mitochondrion; virion membrane; host cell endoplasmic reticulum membrane; viral capsid; host cell nucleus; integral to membrane; viral envelope; extracellular region
Molecular function: mRNA (guanine-N7-)-methyltransferase activity; metal ion binding; ATP binding; RNA helicase activity; double-stranded RNA binding; nucleoside-triphosphatase activity; protein dimerization activity; RNA-directed RNA polymerase activity; mRNA (nucleoside-2'-O-)-methyltransferase activity; structural molecule activity; serine-type endopeptidase activity; ion channel activity

Protein: Genome polyprotein (UniProt Q58HT7, HMDBP14220)